A human disease entry

## Genes
- CST3 (cystatin C)
- APP (amyloid beta precursor protein)

## Pathways
- Serotonergic synapse (hsa04726)
- IGSF CAM signaling (hsa04517)

## Networks
- IgSF CAM signaling (nt06546)

The disease described above: Cerebral amyloid angiopathy
KEGG disease H01185
Also called: Hereditary cerebral hemorrhage with amyloidosis
Category: Neurodegenerative disease

Cerebral amyloid angiopathy (CAA) is characterized by the deposition of congophilic material in the vessels of the cortex and leptomeninges. Although CAA most commonly appears in a sporadic form associated with aging, several familial forms of CAA reported to date. Hereditary cystatin C amyloid angiopathy (HCCAA) is a rare, fatal amyloid disease in young people in Iceland caused by a mutation in cystatin C, which is an inhibitor of several cysteine proteinases. It has also been reported that mutations in APP are linked to CAA.

## Classification
- Human diseases in ICD-11 classification > 05 Endocrine, nutritional or metabolic diseases > Metabolic disorders > Other metabolic disorders > 5D00  Amyloidosis
- Pathway-based classification of diseases > Cellular processes > nt06546  IgSF CAM signaling

## Cross-references
- ICD-11: 5D00.0
- MeSH: D028243 C537944
- OMIM: 105150 605714

## References
- Bugiani O et al. Hereditary cerebral hemorrhage with amyloidosis associated with the E693K mutation of APP. Arch Neurol 67:987-95 (2010) doi:10.1001/archneurol.2010.178
- Palsdottir A et al. Hereditary cystatin C amyloid angiopathy: genetic, clinical, and pathological aspects. Brain Pathol 16:55-9 (2006) doi:10.1111/j.1750-3639.2006.tb00561.x
